Siderophore biosynthesis in Staphylococcus aureus (strain MW2)

Class: Siderophore biosynthesis

Member: N-(2-amino-2-carboxyethyl)-L-glutamate synthase, gene sbnA (MW0089), UniProt Q7A1Z6, EC 2.5.1.140
  O-phospho-L-serine + L-glutamate = N-[(2S)-2-amino-2-carboxyethyl]-L-glutamate + phosphate + H(+) [RHEA:52384]
  Cofactors: pyridoxal 5'-phosphate
  Function: Catalyzes the synthesis of N-((2S)-2-amino-2-carboxyethyl)-L-glutamate (ACEGA) from O-phospho-L-serine and L-glutamate. Involved in the biosynthesis of L-2,3-diaminopropionic acid (L-Dap), a precursor of staphyloferrin B and antibiotics.
  Evidence for the pathway: by similarity
